source.multivalued (SBML model, repository sybila/biodivine-boolean-models) (part 2 of 2)

- FOXP3: levels 0-1; hgnc 6106; UniProt Q9BZS1 FOXP3. FOXP3 forkhead box P3 with exon 7, Transcription Factor [1] [2]. Effector T (Teff) cells can transiently express FOXP3 upon activation. STAT5-signaling cytokine induces FOXP3 upregulation in vitro in activated human T effec cells, Figure 1(expression data in human cells) [3]. Auto-activated: Figure 4, (binding and functional data in mice model) [4]. Activated by NFAT and SMAD3: Figure 4, 6 and 7 (binding and functional data in mice cells) [5]. Inhibited by RORGT: Figure 1, 2, 4 and 5 (binding and functional data in human cells) [6]. We assume that Stat1 inhibits Foxp3, Figure S1, putative bind
- IL2R: levels 0-2. Activated by its subchain(s) IL2RA, IL2RB, CGC and by its associated cytokine(s) (secreted IL2). When the IL2RA chain is present, a functional state of the receptor or a higher activation level is reached.
- IL2RA: levels 0-1; hgnc 6008; UniProt P01589 IL2RA. Interleukin 2 receptor subunit alpha (CD25) [1]. IL2RA is a subchain of the IL-2 receptor [2]. Activated by NFKB: Analysis of the human IL-2Rα promoter region revealed PRRI as a critical element that contains an NF-κB binding, Figure 3 (Binding and Functional data in human cells) [3]. Activated by NFAT: Two NFAT sites in the intronic PRRIV enhancer and two NFAT sites located at approximately −585 and −650 in the mouse IL-2Rα gene were reported to control IL-2Rα promoter activity in T cells, Figure 1and 2 (Functional and binding data in mice and data also corroborated in human cells) [4]. The i
- IL2RB: levels 0-1; hgnc 6009; UniProt P14784 IL2RB. Interleukin 2 receptor subunit beta [1]. IL2RB is a subchain of the IL-2 and IL-15 receptors [2]. We consider the constitutively expression of IL2RB.
- STAT5B: levels 0-2; hgnc 11367; UniProt P51692 STAT5B. Stat5B, signal transducer and activator of transcription 5B, transcription factor [1] [2]. Activated by IL2R: (functional and binding data in human cells) [3]. Inhibited by ERK, Figure 2 [4]. The presence of IL2 receptor at a high level (= 2) leads to obtain a STAT5B = 2 level, provided that ERK is not present, otherwise, STAT5B will be equal to 1, likewise a low level of IL2R = 1 and the non-presence of ERK, lead to STAT5B = 1.
- CGC: levels 0-1; hgnc 6010; UniProt P31785 IL2RG. Common Chain Gamma (Interleukin 2 receptor subunit gamma) [1]. CGC is a subchain shared by the IL-2, IL-4, IL-15 and IL-21 receptors [2]. We consider the constitutively expression of CGC.
- IL2: levels 0-1; hgnc 6001; UniProt P60568 IL2. Interleukin 2 [1] [2]. IL2 secreted by the cell. Activated by NFKB: Figure 6 and 7 (binding and functional data in mice model) [3]. Activated by NFAT: Figure 2C (functional data in mice model) [4]. AP1 forms part of the TFs to induce IL2. NFKB, NFAT, AP1, cooperates together on the IL2 transcription [5]. SATB1 is a negative regulator of IL12 and IL2Ralpha. SATB1 directly binds to the upstream regulatory region of IL2Ralpha, Figure 1 (Binding data in human cells) [6]. Inhibited by Foxp3: Figure 1A (functional data in mice model) [7].
- Smad2: levels 0-1; hgnc 6768; UniProt Q15796 SMAD2; hgnc 6769; UniProt P84022 SMAD3. Smad 2, SMAD family member 2 [1] [2]- Smad 3, SMAD family member 3 [3] [4]. Smad2 and Smad3 are activated by TGFB [5]. Functional and binding data in mice model show that Smad2 and Smad3 are necessary for the differentiation of Tregs, Figure 1 [6] through the activation of FOXP3 and IL2RA. In other hand, Smad2 is required for IL17 differentiation, Figure 3 [6] but Smad3 inhibits it, Figure 2 and 3 [7], this indicates unique targets genes of specific SMADs. We consider these interactions in the model with one unique node for Smad2 and Smad3, but in the annotation of IL17A and FOXP3 we specify t
- STAT5A: levels 0-2; hgnc 11366; UniProt P42229 STAT5A. Stat5A, signal transducer and activator of transcription 5A, transcription factor [1] [2]. Activated by IL2R: (functional and bindind data in human cells) [3]. Activated by IL12 and IL1B, these interactions are hypothesis based on experimental results of qPCR, where we observe that the expression of STAT5A was higher with the addition of IL12 and IL1B together in the medium, in comparison with IL1B or IL12 alone. Experiment CC9. Although the presence of IL2R=2; IL12 and IL1 cytokines are necessary to obtain STAT5A in a high level.
- GP130: levels 0-1; hgnc 6022; UniProt P40189 IL6ST. Glycoprotein 130 (Interleukin 6 signal transducer pseudogene 1) [1]. GP130 is a subunit of IL-6, IL-21, IL-23 and IL-27 receptors [2]. We consider the constituvely expression of GP130.
- IL23R: levels 0-1; hgnc 19100; UniProt Q5VWK5 IL23R. IL23R, interleukin 23 receptor [1] Activated by its subchain(s) IL12RB1, GP130 and by its associated cytokine(s) (external IL23) [2]. Activated by RORGt: Results suggest that RORγt contributes to directing the expression of IL23R, Fig 1b (Functional data in mice model) [3]. Activated by Stat3: Residual expression of IL-23R, consistently found in the absence of RORγt, may be directed by STAT3. IL-23R expression is completely abrogated in STAT3-deficient cells, Figure 3C (Functional data in mice model) [4]. Myd88-deficient Th17 cells show reduced IL23R expression and mTOR activation leading to i
- FOXP3_2: levels 0-1. FOXP3 forkhead box P3 isoform, excision of exon 7. IL1b promotes excision of FOXP3 exon7, Figure 2 (human cells and biopsies) [1]. Although the article directly mentions the participation of IL1B in the induction of FOXP3 isoform, we suggest that it does so through the receptor. MINA promotes the Th17 program and inhibits the FOXP3 expression, Figure 5, Experimental validation in mice models [2]. FOXP3 is an inhibitor of SATB1 (see SATB1 annotation). --------------------------------------------------------------------------------------------------------------------------------------------- In
- SATB1: levels 0-1; UniProt Q01826 SATB1. SATB1, DNA binding protein SATB1[1]. FOXP3 acts as a transcriptional repressor, directly supressing the SATB1 locus and indirectly through induction of miRNAs that bound the SATB1 3´UTR, Figure 4 (Binding data in human cells) [2]. They do not indicate exactly which isoform of FOXP3 inhibits SATB1, in this model it is considered the inhibition of SATB1 by FOXP3delta7 (induced by IL1R) like a hypothetical interaction. SATB1 is induced by RORGt. This interaction was predicted in [3]. Yosef's model does not specify whether the interaction is positive or negative and we hypothesize that it is posit
- MINA: levels 0-1. MINA, MINA is induced by RORGt, validation using a RORGt-knockout mice model [1]. MINA is inhibited by STAT5A. This interaction was predicted in [1]. Yosef's model does not specify whether the interaction is positive or negative and we hypothesize that it is negative in base of TFs expression data (qPCR measurements developed in our lab). --------------------------------------------------------------------------------------------------------------------------------------------- In the experimental results, we observe that FOXP3 is expressed in greater quantity in the Th17 condition, while its
- RUNX1: levels 0-2; hgnc 10471; UniProt Q01196 RUNX1. RUNX1, Runt-related transcription factor [1] [2]. Is activated by RORGt, interaction predicted in [3] (Binding data). Is activated by STAT3, interaction predicted in [3] (Binding data). An overexpression of Runx1 is important to reverse the inhibitory effects of Tbet on IL17A production by Th17 cells, for this reason, we consider two levels of Runx1 in the model.
- RORA: levels 0-1; hgnc 10258; UniProt P35398 RORA. RORA, RAR related Orphan Receptor alpha, transcription factor [1] [2]. RORA is highly expressed in Th17 cells in a STAT3-dependent manner, Figure 1c (Functional data in mice model) [3]. Is activated by IRF4, RUNX1, RORGt, these interactions were predicted in [4] (Bindind data). We assume that a positive interaction is established between the three components and RORA. Hypothesis: IL23R induces directly the expression of RORA, we assume this hypothesis in based on experimental results (qPCR) Experiment CC9.
- IL6R: levels 0-1; hgnc 6019; UniProt P08887 IL6R. IL6R, interleukin 6 receptor [1]. Activated by its subchain(s) IL6R and GP130 and by its associated cytokine(s) (external and autocrine IL6) [2].
- TGFBR: levels 0-1; hgnc 11772; UniProt P01137 TGFB1. Transforming growth factor beta receptor 1 [1]. Activated by its subchain(s) and by its associated cytokine(s) (external TGFB) [2].
- IL6_In: levels 0-1; fixed
- CXCR4: levels 0-1; hgnc 2561; UniProt P61073 CXCR4. C-X-C motif chemokine receptor 4, CXCR4 [1], [2]. We hypothesized that cxcr4 is inhibited by IL12 + IL1B based on our experimental data.
- ITK: levels 0-2; hgnc 6171; UniProt Q08881 ITK. Interleukin-2 inducible T cell kinase, ITK [1] [2]. ITK participates in the crosstalk between TCR and cytokine signaling that differentially affects the activation of distinct signaling pathways involving mTOR and STAT5 activation downstream of IL2. ITK is activated by TCR [3]. We hypothesized that cxcr4 directly activates Itk based on our experimental results.

Logical rules
- IL6_Aut: level 1 if PI3K = 2; otherwise 0
   inputs: PI3K (activates)
- STAT1: level 1 if IL12R = 0 and IL6R = 1 or IL12R = 1; otherwise 0
   inputs: IL12R (activates), IL6R (activates)
- Tbet: level 1 if STAT1 = 0 and Tbet = 1 or STAT1 = 1 and Tbet = 0 and AP1 = 1 and NFAT1 = 1 and NFKB = 1 and Blimp1 <= 1 and RUNX1 <= 1 or STAT1 = 1 and Tbet = 1; otherwise 0
   inputs: STAT1 (activates), Tbet (activates), AP1 (activates), NFAT1 (activates), NFKB (activates), Blimp1 (inhibits), RUNX1 (inhibits)
- IFNg: level 1 if STAT1 = 1 and Tbet = 1 and STAT4 = 1 and AP1 = 1 and NFAT1 = 1 and RunX3 = 1 and Eomes = 1; otherwise 0
   inputs: STAT1 (activates), Tbet (activates), STAT4 (activates), AP1 (activates), NFAT1 (activates), RunX3 (activates), Eomes (activates)
- IL12RB1: otherwise 1
- IL12RB2: otherwise 1
- IL12R: level 1 if IL12_In = 1 and IL12RB1 = 1 and IL12RB2 = 1; otherwise 0
   inputs: IL12_In (activates), IL12RB1 (activates), IL12RB2 (activates)
- STAT4: level 1 if IL12R = 1; otherwise 0
   inputs: IL12R (activates)
- IL1RAP: otherwise 1
- IL1R1: otherwise 1
- STAT3: level 1 if IL1R = 0 and AP1 = 1 and NFKB = 1 and IL23R = 0 and IL6R = 1 or IL1R = 0 and AP1 = 1 and NFKB = 1 and IL23R = 1 or IL1R = 1 and AP1 = 1 and NFKB = 1; otherwise 0
   inputs: IL1R (activates), AP1 (activates), NFKB (activates), IL23R (activates), IL6R (activates)
- IL21: level 1 if STAT3 = 1 and NFAT1 = 1 and c_Maf = 1; otherwise 0
   inputs: STAT3 (activates), NFAT1 (activates), c_Maf (activates)
- IL17A: level 1 if STAT3 = 1 and RORGt = 1 and AP1 = 1 and IRF4 = 1 and AHR = 1 and NFAT2A = 2 and STAT5B <= 1 and Smad2 = 1 and RORA = 1 or STAT3 = 1 and RORGt = 1 and AP1 = 1 and IRF4 = 1 and AHR = 1 and NFAT2A = 2 and STAT5B = 2 and Smad2 = 1 and STAT5A <= 1 and RORA = 1; otherwise 0
   inputs: STAT3 (activates), RORGt (activates), AP1 (activates), IRF4 (activates), AHR (activates), NFAT2A (activates), STAT5B (inhibits), Smad2 (activates), STAT5A (inhibits), RORA (activates)
- IL17F: level 1 if STAT1 = 0 and STAT3 = 1 and RORGt = 1 and AP1 = 1 and NFAT1 = 1 and Blimp1 = 2 and IRF4 = 1 and AHR = 1 and STAT5B <= 1 or STAT1 = 0 and STAT3 = 1 and RORGt = 1 and AP1 = 1 and NFAT1 = 1 and Blimp1 = 2 and IRF4 = 1 and AHR = 1 and STAT5B = 2 and STAT5A <= 1 or STAT1 = 1 and RORGt = 1 and AP1 = 1 and NFAT1 = 1 and Blimp1 = 2 and IRF4 = 1 and AHR = 1 and STAT5B <= 1 or STAT1 = 1 and RORGt = 1 and AP1 = 1 and NFAT1 = 1 and Blimp1 = 2 and IRF4 = 1 and AHR = 1 and STAT5B = 2 and STAT5A <= 1; otherwise 0
   inputs: STAT1 (activates), STAT3 (activates), RORGt (activates), AP1 (activates), NFAT1 (activates), Blimp1 (activates), IRF4 (activates), AHR (activates), STAT5B (inhibits), STAT5A (inhibits)
- RORGt: level 1 if Tbet = 0 and STAT3 = 0 and AP1 = 1 and NFAT1 = 1 and IRF4 = 1 and RUNX1 >= 1 or Tbet = 0 and STAT3 = 1 and RUNX1 >= 1 or Tbet = 1 and STAT3 = 1 and RUNX1 >= 1; otherwise 0
   inputs: Tbet (inhibits), STAT3 (activates), AP1 (activates), NFAT1 (activates), IRF4 (activates), RUNX1 (activates)
- TCR: level 1 if Lck = 1 and MHCII = 1; level 2 if Lck = 1 and MHCII = 2; otherwise 0
   inputs: Lck (activates), MHCII (activates)
- IL1R: level 1 if IL1_In = 1 and IL1RAP = 1 and IL1R1 = 1; otherwise 0
   inputs: IL1_In (activates), IL1RAP (activates), IL1R1 (activates)
- CD28: level 1 if Lck = 1 and CD80 = 1; otherwise 0
   inputs: Lck (activates), CD80 (activates)
- Lck: level 1 if TCR = 2 and CD4 = 1; otherwise 0
   inputs: TCR (activates), CD4 (activates)
- Zap70: level 1 if TCR = 2 and Lck = 1; otherwise 0
   inputs: TCR (activates), Lck (activates)
- Lat: level 1 if Zap70 = 1; otherwise 0
   inputs: Zap70 (activates)
- VAV: level 1 if CD28 = 0 and Zap70 = 1 and Lat = 1 or CD28 = 1; otherwise 0
   inputs: CD28 (activates), Zap70 (activates), Lat (activates)
- PI3K: level 1 if TCR = 1 and IL1R = 1 and CD28 = 1 and RAS = 1; level 2 if TCR = 2 and IL1R = 1 and CD28 = 1 and RAS = 1; otherwise 0
   inputs: TCR (activates), IL1R (activates), CD28 (activates), RAS (activates)
- SOS: level 1 if CD28 = 0 and Lat = 1 or CD28 = 1; otherwise 0
   inputs: CD28 (activates), Lat (activates)
- PLCG: level 1 if Lat = 1; otherwise 0
   inputs: Lat (activates)
- Rac: level 1 if VAV = 1; otherwise 0
   inputs: VAV (activates)
- PTEN: level 1 if FOXP3 = 1; otherwise 0
   inputs: FOXP3 (activates)
- PIP3: level 1 if PI3K = 1 and PIP2 = 1 and PTEN = 0 or PI3K = 2 and PIP2 = 1; otherwise 0
   inputs: PI3K (activates), PIP2 (activates), PTEN (inhibits)
- IP3: level 1 if PLCG = 1 and PIP2 = 1; otherwise 0
   inputs: PLCG (activates), PIP2 (activates)
- DAG: level 1 if PLCG = 1 and PIP2 = 1; otherwise 0
   inputs: PLCG (activates), PIP2 (activates)
- PKCO: level 1 if PIP3 = 0 and DAG = 1 or PIP3 = 1; otherwise 0
   inputs: PIP3 (activates), DAG (activates)
- RAS: level 1 if SOS = 0 and DAG = 1 or SOS = 1; otherwise 0
   inputs: SOS (activates), DAG (activates)
- ERK1_2: level 1 if RAS = 1 and ITK >= 1; otherwise 0
   inputs: RAS (activates), ITK (activates)
- c_Fos: level 1 if ERK1_2 = 1; otherwise 0
   inputs: ERK1_2 (activates)
- AP1: level 1 if c_Fos = 1 and c_Jun = 1; otherwise 0
   inputs: c_Fos (activates), c_Jun (activates)
- MEKK1: level 1 if Rac = 0 and RAS = 1 or Rac = 1; otherwise 0
   inputs: Rac (activates), RAS (activates)
- TAK1: level 1 if PKCO = 0 and TRAF6 = 1 or PKCO = 1; otherwise 0
   inputs: PKCO (activates), TRAF6 (activates)
- c_Jun: level 1 if MEKK1 = 0 and TAK1 = 1 or MEKK1 = 1; otherwise 0
   inputs: MEKK1 (activates), TAK1 (activates)
- NFAT1: level 1 if IP3 = 1; otherwise 0
   inputs: IP3 (activates)
- NFKB: level 1 if IKK = 1; otherwise 0
   inputs: IKK (activates)
- IKK: level 1 if PKCO = 0 and TAK1 = 1 or PKCO = 1; otherwise 0
   inputs: PKCO (activates), TAK1 (activates)
- c_Maf: level 1 if STAT3 = 1; otherwise 0
   inputs: STAT3 (activates)
- Myd88: level 1 if IL1R = 1; otherwise 0
   inputs: IL1R (activates)
- IRAK1_4: level 1 if Myd88 = 1; otherwise 0
   inputs: Myd88 (activates)
- TRAF6: level 1 if IRAK1_4 = 1; otherwise 0
   inputs: IRAK1_4 (activates)
- Blimp1: level 1 if STAT4 = 1 and STAT3 = 0 and STAT5B >= 1; level 2 if STAT4 = 0 and STAT3 = 1 and STAT5B >= 1 or STAT4 = 1 and STAT3 = 1 and STAT5B >= 1; otherwise 0
   inputs: STAT4 (activates), STAT3 (activates), STAT5B (activates)
- RunX3: level 1 if Tbet = 1; otherwise 0
   inputs: Tbet (activates)
- Eomes: level 1 if RunX3 = 1; otherwise 0
   inputs: RunX3 (activates)
- IRF4: level 1 if AP1 = 1 and NFKB = 1; otherwise 0
   inputs: AP1 (activates), NFKB (activates)
- AHR: level 1 if STAT3 = 1; otherwise 0
   inputs: STAT3 (activates)
- NFAT2: level 1 if IP3 = 1; otherwise 0
   inputs: IP3 (activates)
- NFAT4: level 1 if IP3 = 1; otherwise 0
   inputs: IP3 (activates)
- NFAT2A: level 1 if NFAT1 = 1 and NFAT2 = 0 and NFAT4 = 1 and NFAT2A <= 1 and FOXP3 = 0 and ITK >= 1 or NFAT1 = 1 and NFAT2 = 1 and NFAT2A <= 1 and FOXP3 = 0 and ITK >= 1; level 2 if NFAT1 = 0 and NFAT2A = 2 and ITK >= 1 or NFAT1 = 1 and NFAT2 = 0 and NFAT4 = 0 and NFAT2A = 2 and FOXP3 = 0 and ITK >= 1 or NFAT1 = 1 and NFAT2 = 0 and NFAT4 = 1 and NFAT2A = 2 and FOXP3 = 0 and ITK >= 1 or NFAT1 = 1 and NFAT2 = 1 and NFAT2A = 2 and FOXP3 = 0 and ITK >= 1; otherwise 0
   inputs: NFAT1 (dual effect), NFAT2 (activates), NFAT4 (activates), NFAT2A (activates), FOXP3 (inhibits), ITK (activates)
- FOXP3: level 1 if STAT1 = 0 and RORGt = 0 and NFAT1 = 0 and FOXP3 = 1 or STAT1 = 0 and RORGt = 0 and NFAT1 = 1 and FOXP3 = 0 and STAT5B = 2 and Smad2 = 1 or STAT1 = 0 and RORGt = 0 and NFAT1 = 1 and FOXP3 = 1 or STAT1 = 0 and RORGt = 1 and FOXP3 = 1 or STAT1 = 1 and FOXP3 = 1; otherwise 0
   inputs: STAT1 (inhibits), RORGt (inhibits), NFAT1 (activates), FOXP3 (activates), STAT5B (activates), Smad2 (activates)
- IL2R: level 1 if IL2RA = 0 and IL2RB = 1 and CGC = 1 and IL2 = 1; level 2 if IL2RA = 1 and IL2RB = 1 and CGC = 1 and IL2 = 1; otherwise 0
   inputs: IL2RA (activates), IL2RB (activates), CGC (activates), IL2 (activates)
- IL2RA: level 1 if NFKB = 1 and NFAT2A >= 1 and FOXP3 = 0 and STAT5B >= 1 and SATB1 = 0 or NFKB = 1 and NFAT2A >= 1 and FOXP3 = 1 and STAT5B = 0 and Smad2 = 1 and SATB1 = 0 or NFKB = 1 and NFAT2A >= 1 and FOXP3 = 1 and STAT5B >= 1 and SATB1 = 0; otherwise 0
   inputs: NFKB (activates), NFAT2A (activates), FOXP3 (activates), STAT5B (activates), Smad2 (activates), SATB1 (inhibits)
- IL2RB: otherwise 1
- STAT5B: level 1 if ERK1_2 = 1 and IL2R >= 1; level 2 if ERK1_2 = 0; otherwise 0
   inputs: ERK1_2 (inhibits), IL2R (activates)
- CGC: otherwise 1
- IL2: level 1 if AP1 = 1 and NFAT1 = 1 and NFKB = 1 and FOXP3 = 0 and SATB1 = 0; otherwise 0
   inputs: AP1 (activates), NFAT1 (activates), NFKB (activates), FOXP3 (inhibits), SATB1 (inhibits)
- Smad2: level 1 if TGFBR = 1; otherwise 0
   inputs: TGFBR (activates)
- STAT5A: level 1 if IL12R = 0 and IL1R = 1 and IL2R >= 1 or IL12R = 1 and IL1R = 0 and IL2R >= 1; level 2 if IL12R = 1 and IL1R = 1 and IL2R >= 1; otherwise 0
   inputs: IL12R (activates), IL1R (activates), IL2R (activates)
- GP130: otherwise 1
- IL23R: level 1 if IL23_In = 0 and STAT3 = 1 and RORGt = 1 and Myd88 = 1 or IL23_In = 1 and IL12RB1 = 0 and STAT3 = 1 and RORGt = 1 and Myd88 = 1 or IL23_In = 1 and IL12RB1 = 1 and STAT3 = 1 and RORGt = 1 and Myd88 = 0 and GP130 = 1 or IL23_In = 1 and IL12RB1 = 1 and STAT3 = 1 and RORGt = 1 and Myd88 = 1; otherwise 0
   inputs: IL23_In (activates), IL12RB1 (activates), STAT3 (activates), RORGt (activates), Myd88 (activates), GP130 (activates)
- FOXP3_2: level 1 if IL1R = 1 and MINA = 0; otherwise 0
   inputs: IL1R (activates), MINA (inhibits)
- SATB1: level 1 if RORGt = 1 and FOXP3_2 = 0; otherwise 0
   inputs: RORGt (activates), FOXP3_2 (inhibits)
- MINA: level 1 if RORGt = 1 and STAT5A = 0; otherwise 0
   inputs: RORGt (activates), STAT5A (inhibits)
- RUNX1: level 1 if STAT3 = 1 and RORGt = 0; level 2 if STAT3 = 1 and RORGt = 1; otherwise 0
   inputs: STAT3 (activates), RORGt (activates)
- RORA: level 1 if STAT3 = 1 and RORGt = 1 and IRF4 = 1 and IL23R = 1 and RUNX1 = 2; otherwise 0
   inputs: STAT3 (activates), RORGt (activates), IRF4 (activates), IL23R (activates), RUNX1 (activates)
- IL6R: level 1 if IL6_Aut = 0 and GP130 = 1 and IL6_In = 1 or IL6_Aut = 1 and GP130 = 1; otherwise 0
   inputs: IL6_Aut (activates), GP130 (activates), IL6_In (activates)
- TGFBR: level 1 if TGFB_In = 1; otherwise 0
   inputs: TGFB_In (activates)
- CXCR4: level 1 if IL12R = 0 or IL12R = 1 and IL1R = 0; otherwise 0
   inputs: IL12R (inhibits), IL1R (inhibits)
- ITK: level 1 if TCR = 2 and CXCR4 = 0; level 2 if TCR = 2 and CXCR4 = 1; otherwise 0
   inputs: TCR (activates), CXCR4 (activates)